Regulator: BCY1
Species: Saccharomyces cerevisiae S288C
Database: Saccharomyces Genome Database
Regulator gene: YIL033C, cAMP-dependent protein kinase regulatory subunit BCY1

Activated targets (3):
- PAT1 (YCR077C), deadenylation-dependent mRNA-decapping factor PAT1: Western blot, cellular response to glucose starvation
- PUF4 (YGL014W), Puf4p: Western blot, cellular response to glucose starvation
- PUF3 (YLL013C), mRNA-binding protein PUF3: Western blot, cellular response to glucose starvation

Repressed targets (2):
- PAB1 (YER165W), polyadenylate-binding protein: Western blot, cellular response to glucose starvation
- EAP1 (YKL204W), Eap1p: Western blot, cellular response to glucose starvation
